(aminomethyl)phosphonate degradation in an organism that the file does not name
Subsystem of OptFlux repository model iCyn731, a genome-scale metabolic model of an organism that the file does not name. It holds 1 reaction and 1 gene.
The model file names no subsystems; reactions are grouped by the subsystem or pathway that their identifiers have in BiGG, VMH, KEGG or MetaCyc, so a group may be only a fragment of its pathway.

1. Pyrophosphate phosphohydrolase (rxn00001), EC 3.6.1.1
   H2O + PPi => H+ + 2 Phosphate  (cytosol)
   Genes: Cyan7425_1645